One subsystem of OptFlux repository model iAL1006, a genome-scale metabolic model of an organism that the file does not name: 6 reactions and 6 genes.

reaction | equation | compartment | EC | gene rule | PMID
D-xylulose-5-phosphate:formaldehyde glycolaldehydetransferase | D-glyceraldehyde 3-phosphate_C3H7O6P + glycerone_C3H6O3 <=> formaldehyde_CH2O + D-xylulose 5-phosphate_C5H11O8P | cytosol | 2.2.1.3 | Pc14g00180 or Pc15g01110 | -
formaldehyde:NAD+ oxidoreductase | H2O_H2O + formaldehyde_CH2O + NAD(+)_C21H27N7O14P2 <=> NADH_C21H29N7O14P2 + formate_CH2O2 | cytosol | 1.2.1.46 | Pc21g08510 | -
S-formylglutathione hydrolase | H2O_H2O + S-formylglutathione_C11H17N3O7S <=> glutathione_C10H17N3O6S + formate_CH2O2 | cytosol | 3.1.2.12 | Pc12g05820 | -
formate:NAD+ oxidoreductase | NAD(+)_C21H27N7O14P2 + formate_CH2O2 => NADH_C21H29N7O14P2 + CO2_CO2 | cytosol | 1.2.1.2 | Pc12g04310 or Pc12g04310 | -
spontaneous conversion | formaldehyde_CH2O + glutathione_C10H17N3O6S <=> S-(hydroxymethyl)glutathione_C11H19N3O7S | cytosol | - | - | -
S-(hydroxymethyl)glutathione dehydrogenase | S-(hydroxymethyl)glutathione_C11H19N3O7S + NAD(+)_C21H27N7O14P2 => NADH_C21H29N7O14P2 + S-formylglutathione_C11H17N3O7S | cytosol | 1.1.1.284 | Pc22g25070 | -

Subsystem: Methane metabolism